Organism: Homo sapiens
Source: Cellinker, functional category of intercellular communication

Members (458):
1. ACKR1, ACKR2, ACKR3, ACKR4, ACVR1, ACVR1B, ACVR1C, ACVR2A, ACVR2B, ACVRL1, ADCYAP1R1, ADGRA2, ADGRG1, ADIPOR1, ADIPOR2, ADORA1, ADORA2A, ADORA2B, ADORA3, ADRB1, ADRB2, AGER, AGTR2, ALK, ANXA2, APCDD1, APLNR, APLP1, APP, ASGR2, ATP6AP2, ATRN, AVPR1A, AVPR1B, AVPR2, AXL, BDKRB1, BDKRB2, BMPR1A, BMPR1B, BMPR2, BOC, BTN3A2, BTN3A3, C1QB, C3AR1, C5AR1, CALCR, CALCRL, CAP1
2. CCKAR, CCKBR, CCR1, CCR10, CCR2, CCR3, CCR4, CCR5, CCR6, CCR7, CCR8, CCR9, CCRL2, CD19, CD1A, CD1C, CD2, CD200, CD200R1L, CD27, CD28, CD300LF, CD36, CD4, CD40, CD44, CD46, CD5, CD53, CD63, CD69, CD80, CD81, CD86, CD93, CDH10, CDH11, CDH5, CDH7, CDON, CEACAM19, CELSR1, CHL1, CHRNA10, CHRNA3, CHRNA4, CHRNA7, CHRNA9, CHRNB2, CHRNB4
3. CLEC4A, CMKLR1, CMKLR2, CR1, CR2, CRHR1, CRHR2, CSF1R, CSF2RA, CSF3R, CSPG4, CX3CR1, CXCR1, CXCR2, CXCR3, CXCR4, CXCR5, CXCR6, DCC, DCLK3, DCN, DDR1, DLK1, DPP4, DSCAM, EDNRA, EDNRB, EGFR, EPOR, ERBB2, ERBB3, ERBB4, F2R, F2RL1, F2RL2, F2RL3, FCAMR, FCER1A, FCGR2A, FCGR3B, FCRL1, FGFR1, FGFR2, FGFR3, FGFR4, FGFRL1, FLT1, FLT3, FLT4, FPR1
4. FPR2, FSHR, FXYD6, FZD1, FZD2, FZD3, FZD4, FZD5, FZD6, FZD7, FZD8, GALR1, GALR2, GALR3, GCGR, GFRA1, GFRA2, GFRA3, GFRA4, GHR, GHRHR, GHSR, GIPR, GLP1R, GLP2R, GNRHR, GP1BA, GP1BB, GP5, GP6, GP9, GPC1, GPC4, GPR135, GPR151, GPR182, GPR19, GPR37, GPR37L1, GPR39, GPR75, GPR83, GREM1, GREM2, GRIN2C, GRIN2D, GRPR, GUCY2C, HAVCR2, HCRTR1
5. HCRTR2, HHIP, HJV, HRH1, HRH2, HRH3, HRH4, HTR1B, HTR2C, HTR6, IFNAR1, IFNAR2, IFNLR1, IGDCC3, IGDCC4, IGF1R, IGF2R, IGFLR1, IL10RB, IL12RB1, IL17RB, IL1R1, IL1R2, IL1RAPL1, IL1RAPL2, IL1RL1, IL1RL2, IL21R, IL22RA2, IL23R, IL27RA, IL2RG, IL3RA, IL4R, IL6R, IL6ST, ILDR1, INSR, ISLR2, ITGA2, ITGA2B, ITGA3, ITGA4, ITGA5, ITGA8, ITGA9, ITGAM, ITGAV, ITGAX, ITGB1
6. ITGB2, ITGB3, ITGB5, ITGB6, ITGB8, JAK1, JAML, KCNJ10, KDR, KIR3DL3, KISS1R, KIT, KREMEN1, KREMEN2, LAMP1, LDLR, LEPR, LGR4, LGR5, LGR6, LHCGR, LIFR, LILRA1, LILRA3, LILRB2, LMBR1L, LPP, LRP1, LRP2, LRP4, LRP5, LRP6, LRP8, LRRN3, LRRTM2, LSR, MARCO, MAS1, MC1R, MC2R, MC3R, MC4R, MC5R, MCAM, MCHR1, MCHR2, MERTK, MET, MFAP3L, MILR1
7. MLNR, MOG, MPIG6B, MPL, MRGPRX1, MRGPRX2, MST1R, MUSK, NCL, NCSTN, NEGR1, NEO1, NGFR, NMBR, NMUR1, NMUR2, NOTCH1, NOTCH2, NOTCH4, NPFFR1, NPFFR2, NPR1, NPR2, NPR3, NPSR1, NPY1R, NPY2R, NPY4R, NPY5R, NRP1, NRP2, NRSN1, NRXN1, NRXN2, NRXN3, NTRK1, NTRK2, NTRK3, NTSR1, NTSR2, OGFR, OLR1, OPRD1, OPRK1, OPRL1, OPRM1, OR1G1, OXTR, P2RX7, P2RY14
8. PDGFRA, PDGFRB, PILRA, PILRB, PLA2R1, PLAUR, PLGRKT, PLXNA1, PLXNB2, PLXND1, PRLHR, PRLR, PROCR, PROKR1, PROKR2, PRTG, PTCH1, PTCH2, PTH1R, PTH2R, PTPRC, PTPRD, PTPRG, PTPRS, PTPRZ1, QRFPR, RAMP1, RAMP2, RAMP3, RET, RNF43, ROBO1, ROBO2, ROBO4, ROR1, ROR2, RXFP1, RXFP2, RXFP3, RXFP4, RYK, S1PR1, SCARB1, SCN2B, SCTR, SDC1, SDC2, SDC3, SDK2, SELL
9. SELP, SIGIRR, SIGLEC1, SIGLEC6, SIRPA, SLAMF9, SSTR1, SSTR2, SSTR3, SSTR4, SSTR5, STAB1, STRA6, STX1A, STX3, STX4, TACR1, TACR2, TACR3, TARM1, TEK, TGFBR1, TGFBR3, THBD, TIE1, TLR2, TLR4, TLR5, TLR6, TNFRSF10A, TNFRSF10B, TNFRSF10C, TNFRSF10D, TNFRSF11B, TNFRSF12A, TNFRSF14, TNFRSF1A, TNFRSF1B, TNFRSF21, TNFRSF9, TNFSF15, TREM2, TREML2, TRHR, TSHR, TSPAN1, TYRO3, UNC5A, UNC5B, UNC5C
10. UNC5D, UTS2R, VCAM1, VIPR1, VIPR2, VLDLR, VSIG10L, XCR1

Category: receptor